CCDC137 (Homo sapiens): relations recorded in Comparative Toxicogenomics Database
Gene-to-gene relations here were derived automatically, often by joining two papers through a shared chemical. They need not mean that one gene acts on the other.

CCDC137 has its expression controlled by INS [PMID 28628672]; PIK3CA [PMID 20453058].
CCDC137 is affected by 3-isobutyl-1-methyl-7H-xanthine [PMID 28628672]; 4,4'-sulfonyldiphenol [PMID 28628672]; Arsenic [PMID 25304211]; Copper [PMID 20971185]; FR900359 [PMID 37730182]; N(alpha)-methyl-L-tryptophan [PMID 31054353]; T-2 toxin [PMID 31299295, 31863870]; aflatoxin B1 [PMID 19770486, 22100608, 30157460]; aristolochic acid A [PMID 33212167]; cisplatin [PMID 27392435]; cyclosporin A [PMID 27989131]; cylindrospermopsin [PMID 24921660]; dexamethasone [PMID 28628672]; hydrogen peroxide [PMID 21179406]; indometacin [PMID 28628672]; leflunomide [PMID 28988120]; nickel atom [PMID 25583101]; ribonucleotide; temozolomide [PMID 31758290]; valproic acid [PMID 23179753, 29154799].